Basigin (Basigin)
Organism: Homo sapiens
Source: TCDB, family

Members (50):
1. AATK, AGER, ALCAM, BRAF, BSG, CD274, CD4, CD48, CNTN2, CSF1R, CXADR, EGFR, EIF2AK3, EMB, EPHB4, ERBB2, ERBB3, ERBB4, FCGR3A, FCGR3B, FGFR1, FGFR4, FGFRL1, FLT4, HEPACAM, ICAM1, IL1R1, L1CAM, LRRK2, MAP3K12, MCAM, MET, MUSK, NCAM1, NPHS1, NPTN, NTRK2, PDGFRA, PDGFRB, PDGFRL, RET, RIPK3, ROR1, SIRPB1, SRC, TEX14, TMEM25, VSTM2L, WNK1, WNK4